Reaction: 2 H(+) (MNXM1) + 2 sulochrin (MNXM2287) + O2 (MNXM735438) = 2 (2S)-bisdechlorogeodin (MNXM4171) + 2 H2O (WATER)
Mass and charge balanced.

The same reaction in each source database:
- KEGG: Oxygen + 2 Sulochrin <=> 2 (+)-Bisdechlorogeodin + 2 H2O
- MetaCyc: 2 sulochrin + dioxygen + 2 H+ => 2 (+)-bisdechlorogeodin + 2 H2O
- Rhea: 2 sulochrin + O2 + 2 H(+) = 2 (2S)-bisdechlorogeodin + 2 H2O
- ModelSEED: O2 + 2 H+ + 2 Sulochrin = 2 H2O + 2 (+)-Bisdechlorogeodin

Names: sulochrin:oxygen oxidoreductase (cyclizing, (+)-specific); Sulochrin:oxygen oxidoreductase (cyclizing, (+)-specific); R00060; sulochrin oxidase; sulochrin oxidase [(+)-bisdechlorogeodin-forming]
EC numbers: 1.21.3.4 (sulochrin oxidase [(+)-bisdechlorogeodin-forming])
Source identifiers: KEGG R00060, MetaCyc 1.10.3.7-RXN, Rhea 24092, ModelSEED rxn05765
MetaNetX MNXR106366
